Curated chemical-gene interactions, Comparative Toxicogenomics Database
Organism: Porcellio dilatatus

The compound results in decreased activity of protein:
- ACHE, LDH (PMID 10581123)

Compound: Parathion (MeSH D010278)
